OptFlux repository model iAbaylyiV4: adenine and adenosine salvage II
Organism: Acinetobacter baylyi ADP1
1 reaction and 1 gene.
The model file names no subsystems; reactions are grouped by the subsystem or pathway that their identifiers have in BiGG, VMH, KEGG or MetaCyc, so a group may be only a fragment of its pathway.

- adenosine + h2o → adenine + ribose in the cytosol. adenosine nucleosidase, encoded by ACIAD_RS10910 [ACIAD2386].